BglR2 regulon
Listeria seeligeri serovar 1/2b str. SLCC3954, RegPrecise 3

Biological process: Beta-glucosides utilization
Effector: Beta-glucoside-6-phosphate
Regulator family: LacI
Regulator locus tag: lse_0448
Regulog: BglR2 - Listeriaceae
Regulator type: Transcription factor
Regulation mode: repressor
Size: 4 genes in 4 operons
Method: comparative genomics reconstruction; positions are relative to the first gene's start codon

Regulated operons:
Operon bglH1
  Site: CTCTGTAATGCATTACATAT at -67 (score 6.6)
  bglH1 (lse_0017): Aryl-phospho-beta-D-glucosidase (EC 3.2.1.86)
Operon bglH2
  Site: ACCTGTAATGCATTACACAG at -66 (score 6.4)
  bglH2 (lse_0246): Aryl-phospho-beta-D-glucosidase (EC 3.2.1.86)
Operon bglR2
  Site: TCATGTAATGCATTACAGGT at -114 (score 6.8)
  bglR2 (lse_0448): Transcriptional regulator for beta-glucoside utilization, LacI family
Operon licH
  Site: ACCTGTAATGCATTACATGA at -78 (score 6.8)
  licH (lse_0449): 6-phospho-beta-glucosidase (EC 3.2.1.86)
